Xirp1: innate immunity interactions
Curated in InnateDB. Organism: Mus musculus.

Cdh2 physically interacts with Xirp1 (physical interaction). coimmunoprecipitation, heart, PMID 17922036
Ctnnb1 physically interacts with Xirp1 (physical interaction). gst pull down, PMID 17922036; coimmunoprecipitation, heart, PMID 17922036; two hybrid, PMID 17922036
Ctnnd1 physically interacts with Xirp1 (physical interaction). coimmunoprecipitation, heart, PMID 17922036
Flnc physically interacts with Xirp1 (physical interaction). coimmunoprecipitation, heart, PMID 17922036
Vcl physically interacts with Xirp1 (physical interaction). coimmunoprecipitation, heart, PMID 17922036